Pathway figure: Neuroprotective actions of FK506 consists of a calcineurin dependent (right) and of a calcineurin independent pathway (left)
Paper: The immunophilin-ligands FK506 and V-10,367 mediate neuroprotection by the heat shock response. Alexa Klettner, et al. Br J Pharmacol. 2003 Mar;138(5):1004-1012. PMC1573741, F5

Caption: The neuroprotective actions of FK506 consists of a calcineurin dependent (right) and of a calcineurin independent pathway (left). In a calcineurin dependent manner, FK506 interferes with the mitochondrial death pathway, while it induces the expression of Hsp27 and Hsp70 independent of calcineurin.
